Muscarinic acetylcholine receptor M5
Homo sapiens, CORUM

Most of the cholinergic components which are expressed in neurons (e.g. acetylcholine, choline acetyltransferase, high affinity choline transporter, muscarinic and nicotinic acetylcholine receptors and acetylcholinesterase) are also present in lymphocytic cells, thus constituting an independent cholinergic system that can be regulated in an autocrine fashion. Both T- and B-cells naturally express high levels of M3, M4, and M5 muscarinic acetylcholine receptors. Stimulation of T and B cells with muscarinic receptor agonists elicits intracellular calcium signaling, up-regulates of c-Fos expression, and increases nitric oxide synthesis and cytokine production (PMID: 20398705).

Synonyms: CHRM5 homodimer
Functions: G protein-coupled receptor signaling pathway; G protein-coupled acetylcholine receptor signaling pathway; calcium-mediated signaling
Drugs: Methanthelinium binds competitively and non-selectively to all five human muscarinic acetylcholine receptor subtypes with nanomolar affinity and is able to functionally inhibit ACh responses in a competitive fashion, with a slight subtype preference for M1 and M4 (PMID: 29938305). Glycopyrrolate (glycopyrronium bromide), a quaternary ammonium compound, is a muscarinic receptor antagonist which has been used in pre-anaesthetic medication to reduce gastric acid and salivary secretions or to reverse neuromuscular blockade. Glycopyrrolate has been used as a bronchodilator in patients with asthma and COPD (PMID: 10385241). Revefenacin is a potent and selective antagonist with similar affinity for the different subtypes of muscarinic receptors (M1-M5). Revefenacin treatment delivered via nebulization led to improvements in lung function in patients with COPD (PMID: 33821890).
Cell line: HEK-293T cells
Purification: bioluminescence resonance energy transfer; coimmunoprecipitation
Reference: PMID 20398705

Subunits (1):
- CHRM5 (cholinergic receptor muscarinic 5): Muscarinic acetylcholine receptor M5; 2 copies
